Type: protein
Organism: Homo sapiens

Curated causal relations that act on it:
RPN1 (Dolichyl-diphosphooligosaccharide--protein glycosyltransferase subunit 1) up-regulates [this protein] by binding.
  Evidence (PMID 19289571; Homo sapiens): Ribophorin i (rpni), a component of the oligosaccharide transferase complex, could directly interact with mor. Rpni can be shown to participate in mor export by the intracellular retention of the receptor after small interfering rna knockdown of endogenous rpni.

(D-Ala(2)-mephe(4)-gly-ol(5))enkephalin (chemical) up-regulates the activity of [this protein] by chemical activation.
  Evidence (PMID 9686407; Cricetulus griseus, CHO cell): Accordingly, for the OTDP, the binding affinity and activity of a large number of opiate compounds have been tested at μ-, δ-, and κ-opiate receptors. Binding studies were originally conducted in guinea pig brain membranes, and subsequent studies have been carried out in CHO cells transfected with human receptors. Table 7 shows a biochemical method for determining activity and potency of opioid compounds, stimulation of [35S]GTPγS binding in membranes from cells transfected with human μ, δ, or κ receptors.

2-[(dimethylamino)methyl]-1-(3-methoxyphenyl)cyclohexanol (chemical) up-regulates the activity of [this protein] by chemical activation.
  Evidence (PMID 19282177; Cricetulus longicaudatus, CHO cell): A series of novel high affinity opioid receptor ligands have been made whereby the phenolic-OH group of nalbuphine, naltrexone methiodide, 6-desoxonaltrexone, hydromorphone and naltrindole was replaced by a carboxamido group and the furan ring was opened to the corresponding 4-OH derivatives. These furan ring "open" derivatives display very high affinity for μ and κ receptors and much less affinity for δ.

2-[[2-[[2-[[2-[[2-amino-3-(4-hydroxyphenyl)-1-oxopropyl]amino]-1-oxoethyl]amino]-1-oxoethyl]amino]-1-oxo-3-phenylpropyl]amino]-4-methylpentanoic acid (chemical) up-regulates the activity of [this protein] by chemical activation.
  Evidence (PMID 9686407; Cricetulus griseus, CHO cell): Accordingly, for the OTDP, the binding affinity and activity of a large number of opiate compounds have been tested at μ-, δ-, and κ-opiate receptors. Binding studies were originally conducted in guinea pig brain membranes, and subsequent studies have been carried out in CHO cells transfected with human receptors. Table 7 shows a biochemical method for determining activity and potency of opioid compounds, stimulation of [35S]GTPγS binding in membranes from cells transfected with human μ, δ, or κ receptors.

3-N-Me-Phe-morphiceptin (chemical) up-regulates the activity of [this protein] by chemical activation.
  Evidence (PMID 9686407; Cricetulus griseus, CHO cell): Accordingly, for the OTDP, the binding affinity and activity of a large number of opiate compounds have been tested at μ-, δ-, and κ-opiate receptors. Binding studies were originally conducted in guinea pig brain membranes, and subsequent studies have been carried out in CHO cells transfected with human receptors. Table 7 shows a biochemical method for determining activity and potency of opioid compounds, stimulation of [35S]GTPγS binding in membranes from cells transfected with human μ, δ, or κ receptors.

Dihydromorphine (chemical) up-regulates the activity of [this protein] by chemical activation.
  Evidence (PMID 9686407; Cricetulus griseus, CHO cell): Accordingly, for the OTDP, the binding affinity and activity of a large number of opiate compounds have been tested at μ-, δ-, and κ-opiate receptors. Binding studies were originally conducted in guinea pig brain membranes, and subsequent studies have been carried out in CHO cells transfected with human receptors. Table 7 shows a biochemical method for determining activity and potency of opioid compounds, stimulation of [35S]GTPγS binding in membranes from cells transfected with human μ, δ, or κ receptors.

Dynorphin A (small molecule) up-regulates the activity of [this protein] by chemical activation.
  Evidence (PMID 9686407; Cricetulus griseus, CHO cell): Accordingly, for the OTDP, the binding affinity and activity of a large number of opiate compounds have been tested at μ-, δ-, and κ-opiate receptors. Binding studies were originally conducted in guinea pig brain membranes, and subsequent studies have been carried out in CHO cells transfected with human receptors. Table 7 shows a biochemical method for determining activity and potency of opioid compounds, stimulation of [35S]GTPγS binding in membranes from cells transfected with human μ, δ, or κ receptors.

Dynorphin B (chemical) up-regulates the activity of [this protein] by chemical activation.
  Evidence (PMID 9686407; Cricetulus griseus, CHO cell): Accordingly, for the OTDP, the binding affinity and activity of a large number of opiate compounds have been tested at μ-, δ-, and κ-opiate receptors. Binding studies were originally conducted in guinea pig brain membranes, and subsequent studies have been carried out in CHO cells transfected with human receptors. Table 7 shows a biochemical method for determining activity and potency of opioid compounds, stimulation of [35S]GTPγS binding in membranes from cells transfected with human μ, δ, or κ receptors.

Ethylketocyclazocine (chemical) up-regulates the activity of [this protein] by chemical activation.
  Evidence (PMID 9686407; Cricetulus griseus, CHO cell): Accordingly, for the OTDP, the binding affinity and activity of a large number of opiate compounds have been tested at μ-, δ-, and κ-opiate receptors. Binding studies were originally conducted in guinea pig brain membranes, and subsequent studies have been carried out in CHO cells transfected with human receptors. Table 7 shows a biochemical method for determining activity and potency of opioid compounds, stimulation of [35S]GTPγS binding in membranes from cells transfected with human μ, δ, or κ receptors.

MET-enkephalin (small molecule) up-regulates the activity of [this protein] by chemical activation.
  Evidence (PMID 31160049; Homo sapiens, HEK-293A cell; Ligand-GPCR dataset): Here we systematically quantified ligand-induced interactions between 148 GPCRs and all 11 unique G alpha subunit C-termini. For each receptor, we probed chimeric G alpha subunit activation via a transforming growth factor-alpha (TGF alpha) shedding response in HEK293 cells lacking endogenous Gq/11- and G12/13- signaling.   We defined positive coupling if any member of the subfamily scored LogRAi ≥ -1 and negative coupling if all of the members scored LogRAi < -1 (Figure 3A-B). ROC analysis gives AUC = 0.78 (Figure S4A) when considering high-confidence known coupling data and suggested a threshold of LogRAi ≥ -1.0 for defining true couplings.   The score associated to this interaction has a LogRAi ≥ -1.0.

Normorphine (chemical) up-regulates the activity of [this protein] by chemical activation.
  Evidence (PMID 9686407; Cricetulus griseus, CHO cell): Accordingly, for the OTDP, the binding affinity and activity of a large number of opiate compounds have been tested at μ-, δ-, and κ-opiate receptors. Binding studies were originally conducted in guinea pig brain membranes, and subsequent studies have been carried out in CHO cells transfected with human receptors. Table 7 shows a biochemical method for determining activity and potency of opioid compounds, stimulation of [35S]GTPγS binding in membranes from cells transfected with human μ, δ, or κ receptors.

PDYN (Proenkephalin-B) up-regulates the activity of [this protein] by chemical activation.
  Evidence (PMID 9686407; Cricetulus griseus, CHO cell): Accordingly, for the OTDP, the binding affinity and activity of a large number of opiate compounds have been tested at μ-, δ-, and κ-opiate receptors. Binding studies were originally conducted in guinea pig brain membranes, and subsequent studies have been carried out in CHO cells transfected with human receptors. Table 7 shows a biochemical method for determining activity and potency of opioid compounds, stimulation of [35S]GTPγS binding in membranes from cells transfected with human μ, δ, or κ receptors.

buprenorphine (chemical) up-regulates the activity of [this protein] by chemical activation.
  Evidence (PMID 9686407; Cricetulus griseus, CHO cell): Accordingly, for the OTDP, the binding affinity and activity of a large number of opiate compounds have been tested at μ-, δ-, and κ-opiate receptors. Binding studies were originally conducted in guinea pig brain membranes, and subsequent studies have been carried out in CHO cells transfected with human receptors. Table 7 shows a biochemical method for determining activity and potency of opioid compounds, stimulation of [35S]GTPγS binding in membranes from cells transfected with human μ, δ, or κ receptors.

codeine (chemical) up-regulates the activity of [this protein] by chemical activation.
  Evidence (PMID 9686407; Cricetulus griseus, CHO cell): Accordingly, for the OTDP, the binding affinity and activity of a large number of opiate compounds have been tested at μ-, δ-, and κ-opiate receptors. Binding studies were originally conducted in guinea pig brain membranes, and subsequent studies have been carried out in CHO cells transfected with human receptors. Table 7 shows a biochemical method for determining activity and potency of opioid compounds, stimulation of [35S]GTPγS binding in membranes from cells transfected with human μ, δ, or κ receptors.

etorphine (chemical) up-regulates the activity of [this protein] by chemical activation.
  Evidence (PMID 9686407; Cricetulus griseus): Accordingly, for the OTDP, the binding affinity and activity of a large number of opiate compounds have been tested at μ-, δ-, and κ-opiate receptors. Binding studies were originally conducted in guinea pig brain membranes, and subsequent studies have been carried out in CHO cells transfected with human receptors. Table 7 shows a biochemical method for determining activity and potency of opioid compounds, stimulation of [35S]GTPγS binding in membranes from cells transfected with human μ, δ, or κ receptors.

fentanyl (chemical) up-regulates the activity of [this protein] by chemical activation.
  Evidence (PMID 9686407; Cricetulus griseus, CHO cell): Accordingly, for the OTDP, the binding affinity and activity of a large number of opiate compounds have been tested at μ-, δ-, and κ-opiate receptors. Binding studies were originally conducted in guinea pig brain membranes, and subsequent studies have been carried out in CHO cells transfected with human receptors. Table 7 shows a biochemical method for determining activity and potency of opioid compounds, stimulation of [35S]GTPγS binding in membranes from cells transfected with human μ, δ, or κ receptors.

hydromorphone (chemical) up-regulates the activity of [this protein] by chemical activation.
  Evidence (PMID 19282177; Cricetulus longicaudatus, CHO cell): A series of novel high affinity opioid receptor ligands have been made whereby the phenolic-OH group of nalbuphine, naltrexone methiodide, 6-desoxonaltrexone, hydromorphone and naltrindole was replaced by a carboxamido group and the furan ring was opened to the corresponding 4-OH derivatives. These furan ring "open" derivatives display very high affinity for μ and κ receptors and much less affinity for δ.

levomethadone (chemical) up-regulates the activity of [this protein] by chemical activation.
  Evidence (PMID 9686407; Cricetulus griseus, CHO cell): Accordingly, for the OTDP, the binding affinity and activity of a large number of opiate compounds have been tested at μ-, δ-, and κ-opiate receptors. Binding studies were originally conducted in guinea pig brain membranes, and subsequent studies have been carried out in CHO cells transfected with human receptors. Table 7 shows a biochemical method for determining activity and potency of opioid compounds, stimulation of [35S]GTPγS binding in membranes from cells transfected with human μ, δ, or κ receptors.

morphine (chemical) up-regulates the activity of [this protein] by chemical activation.
  Evidence (PMID 9686407; Cricetulus griseus, CHO cell): Accordingly, for the OTDP, the binding affinity and activity of a large number of opiate compounds have been tested at μ-, δ-, and κ-opiate receptors. Binding studies were originally conducted in guinea pig brain membranes, and subsequent studies have been carried out in CHO cells transfected with human receptors. Table 7 shows a biochemical method for determining activity and potency of opioid compounds, stimulation of [35S]GTPγS binding in membranes from cells transfected with human μ, δ, or κ receptors.

nalbuphine (chemical) up-regulates the activity of [this protein] by chemical activation.
  Evidence (PMID 19282177; Cricetulus longicaudatus, CHO cell): A series of novel high affinity opioid receptor ligands have been made whereby the phenolic-OH group of nalbuphine, naltrexone methiodide, 6-desoxonaltrexone, hydromorphone and naltrindole was replaced by a carboxamido group and the furan ring was opened to the corresponding 4-OH derivatives. These furan ring "open" derivatives display very high affinity for μ and κ receptors and much less affinity for δ.

pentazocine (chemical) up-regulates the activity of [this protein] by chemical activation.
  Evidence (PMID 9686407; Cricetulus griseus, CHO cell): Accordingly, for the OTDP, the binding affinity and activity of a large number of opiate compounds have been tested at μ-, δ-, and κ-opiate receptors. Binding studies were originally conducted in guinea pig brain membranes, and subsequent studies have been carried out in CHO cells transfected with human receptors. Table 7 shows a biochemical method for determining activity and potency of opioid compounds, stimulation of [35S]GTPγS binding in membranes from cells transfected with human μ, δ, or κ receptors.

sufentanil (chemical) up-regulates the activity of [this protein] by chemical activation.
  Evidence (PMID 21215785; Cricetulus longicaudatus): Experiments were conducted to obtain K(i)'s for 19 approved opioid drugs using a single binding assay in a cell membrane preparation expressing recombinant human MOR. The K(i) values obtained ranged from 0.1380 nM (sufentanil) to 12.486 μM (tramadol).

(4R,4aS,7aR,12bS)-3-(cyclopropylmethyl)-4a,9-dihydroxy-6-(phenylmethylene)-1,2,4,5,7a,13-hexahydro-4,12-methanobenzofuro[3,2-e]isoquinoline-7-one (chemical) down-regulates the activity of [this protein] by chemical inhibition.
  Evidence (PMID 9686407; Cricetulus griseus): Accordingly, for the OTDP, the binding affinity and activity of a large number of opiate compounds have been tested at μ-, δ-, and κ-opiate receptors. Binding studies were originally conducted in guinea pig brain membranes, and subsequent studies have been carried out in CHO cells transfected with human receptors. Table 7 shows a biochemical method for determining activity and potency of opioid compounds, stimulation of [35S]GTPγS binding in membranes from cells transfected with human μ, δ, or κ receptors.

Diprenorphine (chemical) down-regulates the activity of [this protein] by chemical inhibition.
  Evidence (PMID 9686407; Cricetulus griseus, CHO cell): Accordingly, for the OTDP, the binding affinity and activity of a large number of opiate compounds have been tested at μ-, δ-, and κ-opiate receptors. Binding studies were originally conducted in guinea pig brain membranes, and subsequent studies have been carried out in CHO cells transfected with human receptors. Table 7 shows a biochemical method for determining activity and potency of opioid compounds, stimulation of [35S]GTPγS binding in membranes from cells transfected with human μ, δ, or κ receptors.

Nalmefene (chemical) down-regulates the activity of [this protein] by chemical inhibition.
  Evidence (PMID 9686407; Cricetulus griseus, CHO cell): Accordingly, for the OTDP, the binding affinity and activity of a large number of opiate compounds have been tested at μ-, δ-, and κ-opiate receptors. Binding studies were originally conducted in guinea pig brain membranes, and subsequent studies have been carried out in CHO cells transfected with human receptors. Table 7 shows a biochemical method for determining activity and potency of opioid compounds, stimulation of [35S]GTPγS binding in membranes from cells transfected with human μ, δ, or κ receptors.

Nalorphine (chemical) down-regulates the activity of [this protein] by chemical inhibition.
  Evidence (PMID 9686407; Cricetulus griseus, CHO cell): Accordingly, for the OTDP, the binding affinity and activity of a large number of opiate compounds have been tested at μ-, δ-, and κ-opiate receptors. Binding studies were originally conducted in guinea pig brain membranes, and subsequent studies have been carried out in CHO cells transfected with human receptors. Table 7 shows a biochemical method for determining activity and potency of opioid compounds, stimulation of [35S]GTPγS binding in membranes from cells transfected with human μ, δ, or κ receptors.

Naloxone benzoylhydrazone (chemical) down-regulates the activity of [this protein] by chemical inhibition.
  Evidence (PMID 9686407; Cricetulus griseus, CHO cell): Accordingly, for the OTDP, the binding affinity and activity of a large number of opiate compounds have been tested at μ-, δ-, and κ-opiate receptors. Binding studies were originally conducted in guinea pig brain membranes, and subsequent studies have been carried out in CHO cells transfected with human receptors. Table 7 shows a biochemical method for determining activity and potency of opioid compounds, stimulation of [35S]GTPγS binding in membranes from cells transfected with human μ, δ, or κ receptors.

Naltriben (chemical) down-regulates the activity of [this protein] by chemical inhibition.
  Evidence (PMID 9686407; Cricetulus griseus, CHO cell): Accordingly, for the OTDP, the binding affinity and activity of a large number of opiate compounds have been tested at μ-, δ-, and κ-opiate receptors. Binding studies were originally conducted in guinea pig brain membranes, and subsequent studies have been carried out in CHO cells transfected with human receptors. Table 7 shows a biochemical method for determining activity and potency of opioid compounds, stimulation of [35S]GTPγS binding in membranes from cells transfected with human μ, δ, or κ receptors.

Naltrindole (chemical) down-regulates the activity of [this protein] by chemical inhibition.
  Evidence (PMID 9686407; Cricetulus griseus): Accordingly, for the OTDP, the binding affinity and activity of a large number of opiate compounds have been tested at μ-, δ-, and κ-opiate receptors. Binding studies were originally conducted in guinea pig brain membranes, and subsequent studies have been carried out in CHO cells transfected with human receptors. Table 7 shows a biochemical method for determining activity and potency of opioid compounds, stimulation of [35S]GTPγS binding in membranes from cells transfected with human μ, δ, or κ receptors.

Norbinaltorphimine (chemical) down-regulates the activity of [this protein] by chemical inhibition.
  Evidence (PMID 9686407; Cricetulus griseus, CHO cell): Accordingly, for the OTDP, the binding affinity and activity of a large number of opiate compounds have been tested at μ-, δ-, and κ-opiate receptors. Binding studies were originally conducted in guinea pig brain membranes, and subsequent studies have been carried out in CHO cells transfected with human receptors. Table 7 shows a biochemical method for determining activity and potency of opioid compounds, stimulation of [35S]GTPγS binding in membranes from cells transfected with human μ, δ, or κ receptors.

PPBP (Platelet basic protein) down-regulates the activity of [this protein] by chemical inhibition.
  Evidence (PMID 9686407; Cricetulus griseus): Accordingly, for the OTDP, the binding affinity and activity of a large number of opiate compounds have been tested at μ-, δ-, and κ-opiate receptors. Binding studies were originally conducted in guinea pig brain membranes, and subsequent studies have been carried out in CHO cells transfected with human receptors. Table 7 shows a biochemical method for determining activity and potency of opioid compounds, stimulation of [35S]GTPγS binding in membranes from cells transfected with human μ, δ, or κ receptors.

Quadazocine (chemical) down-regulates the activity of [this protein] by chemical inhibition.
  Evidence (PMID 9686407; Cricetulus griseus, CHO cell): Accordingly, for the OTDP, the binding affinity and activity of a large number of opiate compounds have been tested at μ-, δ-, and κ-opiate receptors. Binding studies were originally conducted in guinea pig brain membranes, and subsequent studies have been carried out in CHO cells transfected with human receptors. Table 7 shows a biochemical method for determining activity and potency of opioid compounds, stimulation of [35S]GTPγS binding in membranes from cells transfected with human μ, δ, or κ receptors.

alvimopan (chemical) down-regulates the activity of [this protein] by chemical inhibition.
  Evidence (PMID 18313920; in vitro): A series of N-substituted trans-3,4-dimethyl-4-(3-hydroxyphenyl)piperidines, l opioid receptor antagonists, analogs of alvimopan, were prepared using solid phase methodology. This study led to the identification of a highly selective l opioid receptor antagonist, which interacts selectively with l peripheral receptors.

beta-Funaltrexamine (chemical) down-regulates the activity of [this protein] by chemical inhibition.
  Evidence (PMID 9686407; Cricetulus griseus, CHO cell): Accordingly, for the OTDP, the binding affinity and activity of a large number of opiate compounds have been tested at μ-, δ-, and κ-opiate receptors. Binding studies were originally conducted in guinea pig brain membranes, and subsequent studies have been carried out in CHO cells transfected with human receptors. Table 7 shows a biochemical method for determining activity and potency of opioid compounds, stimulation of [35S]GTPγS binding in membranes from cells transfected with human μ, δ, or κ receptors.

bremazocine (chemical) down-regulates the activity of [this protein] by chemical inhibition.
  Evidence (PMID 9686407; Cricetulus griseus, CHO cell): Accordingly, for the OTDP, the binding affinity and activity of a large number of opiate compounds have been tested at μ-, δ-, and κ-opiate receptors. Binding studies were originally conducted in guinea pig brain membranes, and subsequent studies have been carried out in CHO cells transfected with human receptors. Table 7 shows a biochemical method for determining activity and potency of opioid compounds, stimulation of [35S]GTPγS binding in membranes from cells transfected with human μ, δ, or κ receptors.

methylnaltrexone (chemical) down-regulates the activity of [this protein] by chemical inhibition.
  Evidence (PMID 19282177; Cricetulus longicaudatus): A series of novel high affinity opioid receptor ligands have been made whereby the phenolic-OH group of nalbuphine, naltrexone methiodide, 6-desoxonaltrexone, hydromorphone and naltrindole was replaced by a carboxamido group and the furan ring was opened to the corresponding 4-OH derivatives. These furan ring "open" derivatives display very high affinity for μ and κ receptors and much less affinity for δ.

naloxone (chemical) down-regulates the activity of [this protein] by chemical inhibition.
  Evidence (PMID 9686407; Cricetulus griseus, CHO cell): Accordingly, for the OTDP, the binding affinity and activity of a large number of opiate compounds have been tested at μ-, δ-, and κ-opiate receptors. Binding studies were originally conducted in guinea pig brain membranes, and subsequent studies have been carried out in CHO cells transfected with human receptors. Table 7 shows a biochemical method for determining activity and potency of opioid compounds, stimulation of [35S]GTPγS binding in membranes from cells transfected with human μ, δ, or κ receptors.

naltrexone (chemical) down-regulates the activity of [this protein] by chemical inhibition.
  Evidence (PMID 9686407; Cricetulus griseus, CHO cell): Accordingly, for the OTDP, the binding affinity and activity of a large number of opiate compounds have been tested at μ-, δ-, and κ-opiate receptors. Binding studies were originally conducted in guinea pig brain membranes, and subsequent studies have been carried out in CHO cells transfected with human receptors. Table 7 shows a biochemical method for determining activity and potency of opioid compounds, stimulation of [35S]GTPγS binding in membranes from cells transfected with human μ, δ, or κ receptors.

CAMK2A (Calcium/calmodulin-dependent protein kinase type II subunit alpha) down-regulates [this protein] by phosphorylation at Ser270 (SVRMLSGsKEKDRNL), Ser268 (LKSVRMLsGSKEKDR), Thr372 (STRIRQNtRDHPSTA).
  Evidence (PMID 10908300; Homo sapiens, kidney): The decrease in mu-opioid receptor activity after chronic agonist exposure (1 microm [d-ala(2),n-mephe(4),gly-ol(5)]-enkephalin) is largely due to kinase-mediated phosphorylation of intracellular receptor domains. We have recently shown that the substitution of two putative ca(2+)/calmodulin-dependent protein kinase ii (camk ii) phosphorylation sites, s261 and s266, by alanines in the third intracellular loop of the rat mu-opioid receptor (rmor1) confers resistance to camk ii-induced receptor desensitization.

GRK2 (G protein-coupled receptor kinase 2) down-regulates the activity of [this protein] by phosphorylation at Thr356 (FREFCIPtSSNIEQQ), Ser358 (EFCIPTSsNIEQQNS), Ser357 (REFCIPTsSNIEQQN).
  Evidence (PMID 12123746; Homo sapiens, HEK-293 cell): These results suggest that two C-terminal amino acids, Ser(355) and Thr(357), are required for short-term homologous desensitization and agonist-induced phosphorylation of mu-opioid receptors expressed in HEK 293 cells
  Evidence (PMID 12123746; Homo sapiens): GRK2-mediated phosphorylation is involved in the development of agonist-induced μ-opioid receptor desensitization. two C-terminal amino acids, Ser355 and Thr357, are required for short-term homologous desensitization of μ-opioid receptors expressed in HEK 293 cells.

GRK3 (G protein-coupled receptor kinase 3) down-regulates the activity of [this protein] by phosphorylation at Thr182 (VKALDFRtPRNAKII).
  Evidence (PMID 11060299; Xenopus laevis, primary oocyte): These results demonstrate that the T180A mutation probably blocks GRK3- and arr3-mediated desensitization of MOR by preventing a critical agonist-dependent receptor phosphorylation and suggest a novel GRK3 site of regulation not yet described for other G-protein-coupled receptors

Regulated entity: OPRM1
Identifier: P35372
Protein name: Mu-type opioid receptor